Pathway figure: Reactive Oxygen Species and Antioxidative Defense in Chronic Obstructive Pulmonary Disease
Paper: Reactive Oxygen Species and Antioxidative Defense in Chronic Obstructive Pulmonary Disease. Akihiko Taniguchi, et al. Antioxidants (Basel). 2021 Oct;10(10):1537. PMC8533053, F2

Caption: Metabolic network centered on arginine. In the physiological state, arginine is regenerated from citrulline by citrulline–arginine recycling in the blood vessel and the kidney, and the vascular endothelium cells can maintain NO synthesis via this pathway. In inflammatory pathology (increased oxidative stress status), arginase is induced in many cells, such as the blood vessels and macrophages, and NO synthesis derived from the vascular endothelium decreases through the “arginine steal phenomenon”. Increased catabolism of arginine via arginase may not only compromise the ability to synthesize NO constitutively but also increase the production of ornithine, a precursor for the synthesis of proline and polyamines, which are required for cell proliferation and collagen synthesis in the lungs. Abbreviations: ADMA, asymmetric dimethylarginine; ASL, argininosuccinate lyase; ASS, argininosuccinate synthetase; DDAH, dimethylaminohydrolase; NO, nitric oxide; NOS, nitric oxide synthase; OTC, ornithine transcarbamylase; PRMT, protein arginine methyltransferase.
